Photoreceptor cell maintenance enabled by pomt2 Drer
Organism: Danio rerio
Type: Gene Ontology causal activity model
Gene products: pomt2

Activities:
1. activity of pomt2 [PMID 36499139]
   is causally upstream of or within photoreceptor cell maintenance [PMID 36499139]